Candidate Homo sapiens genes, from OCR of the figure and alias matching: PGA4, EBP

Caption: Strategies of pathogens for counter-defense to prevent oligosaccharide immunity.(A) Pathogenic fungi secrete chitin deacetylase, which enzymatically hydrolyzes the acetyl groups of chitin oligosaccharides (CTOS). The resulting chitosan oligosaccharides (CSOS) cannot be recognized by LYK5 or CEBiP, thereby effectively inhibiting immune activation. This strategy enables the fungus to evade the host’s immune detection mechanism triggered by CTOS recognition.(B) Pathogens secrete cell-wall-degrading enzymes to inhibit plant immunity. For example, the exo-polygalacturonase PehC can degrade OG10–15. The short oligogalacturonides produced by this degradation process are incapable of activating plant immunity. Moreover, the chitinases secreted by pathogens break down CTOS into smaller fragments, rendering them unrecognizable by the corresponding receptors. Inactive chitinases, such as MoChia1 and MpChi, can compete with recognition receptors for CTOS binding, thus impeding immune activation. This competitive binding prevents the normal immune-triggering interaction between CTOS and the receptors, disrupting the plant’s immune response.(C) Pathogens secrete effectors to inhibit plant immunity. Some effectors, like Mg1LysM and Avr4, protect chitin from degradation by plant chitinases. Mg1LysM, for example, can form a supramolecular structure through chitin-induced oligomerization of chitin-independent homodimers, which shields fungal chitin. In addition, pathogens can secrete proteins containing the LysM domain, such as Ecp6 and Slp1. These proteins competitively bind to CTOS, sequestering it and preventing its binding to the receptors. This competitive binding effectively blocks initiation of the immune response that would otherwise occur upon CTOS–receptor binding.(D) Pathogens inhibit plant immunity through alternative pathways. For example, they secrete (GlcNβ1,4GlcNAc)4, which inhibits formation of the CTOS–OsCEBiP–OsCERK1 “sandwich” structure. This disruption prevents normal formation of the signal transduction complex, thereby blocking the immune activation cascade. Pathogens also secrete the effector Xoo1488 into the cytoplasm, thus inhibiting the phosphorylation of OsRLCK185 by OsCERK1. This inhibition of phosphorylation disrupts downstream signaling events, particularly activation of the MAPK pathway. Pathogens can also secrete the E3 ubiquitin ligase AvrPtoB, which targets CERK1 for degradation. This CERK1 degradation effectively suppresses CTOS signal transduction, as CERK1 is a crucial component in the immune-signaling cascade.(E) Pathogens suppress plant immunity by oxidizing immunocompetent oligosaccharides. Pathogens secrete the auxiliary activity family 7 (AA7) protein to oxidize specific OG10–15. The oxidatively modified OG10–15 cannot be recognized to activate plant immunity. However, oxidized OG10–15 can be degraded by pathogen-secreted pectinases, and the generated galacturonic acid (GalA) can serve as a carbon source to facilitate pathogen growth
Paper: Oligosaccharide elicitors in plant immunity: Molecular mechanisms and disease resistance strategies. Guangzheng Sun, et al. Plant Commun. 2025 Dec 08;6(12). PMC12744754, F3
Pathway figure: Strategies of pathogens for counter-defense to prevent oligosaccharide immunity
